# homeodomain interacting protein kinase
KEGG ortholog K08826
Symbol: HIPK
EC: 2.7.11.1

## Pathways
* Cellular senescence (map04218)

## Functional classification
* KEGG Orthology (KO) > Brite Hierarchies > Protein families: metabolism > Protein kinases
* Enzymes > 2. Transferases > 2.7  Transferring phosphorus-containing groups > 2.7.11  Protein-serine/threonine kinases > 2.7.11.1  non-specific serine/threonine protein kinase
* Protein kinases > Serine/threonine kinases: CMGC group > DYRK family [OT]

## Genes in model organisms
* Homo sapiens (human): HIPK3, HIPK4, HIPK1, HIPK2
* Mus musculus (house mouse): Hipk1, Hipk2, Hipk3, Hipk4
* Drosophila melanogaster (fruit fly): Hipk
* Caenorhabditis elegans (nematode): hpk-1
* Rattus norvegicus (rat): Hipk4, Hipk2, Hipk1, Hipk3
* Danio rerio (zebrafish): hipk2, hipk3a, hipk3b, hipk1a, hipk1b

## References
* Kim YH et al. Homeodomain-interacting protein kinases, a novel family of co-repressors for homeodomain transcription factors. J Biol Chem 273:25875-9 (1998) PMID:9748262
* Arai S et al. Novel homeodomain-interacting protein kinase family member, HIPK4, phosphorylates human p53 at serine 9. FEBS Lett 581:5649-57 (2007) doi:10.1016/j.febslet.2007.11.022
